Organism: Homo sapiens
Source: UniProt location, location

Members (7):
- ABCC5, AGRP, ERO1A, HS3ST1, LRPAP1, SDF4, ZG16

Category: Golgi apparatus lumen